PRPF6 mutation
KEGG variant 24148v1, Homo sapiens
Type: Loss of function
Gene: PRPF6  pre-mRNA-processing factor 6

## Variations
* mutations; OmimVar: 613979

## Networks
* Spliceosome (nt06547)

## Diseases
* Retinitis pigmentosa (H00527)

## References
* Tanackovic G et al. A missense mutation in PRPF6 causes impairment of pre-mRNA splicing and autosomal-dominant retinitis pigmentosa. Am J Hum Genet 88:643-9 (2011) PMID:21549338
